Organism: Shewanella baltica (strain OS195)

Sub-pathway: CoA from (R)-pantothenate
Step 1 of 5: Pantothenate kinase, gene coaA (Sbal195_0185), UniProt A9KW87, EC 2.7.1.33
  (R)-pantothenate + ATP = (R)-4'-phosphopantothenate + ADP + H(+) [RHEA:16373]
  Location: Cytoplasm
  Evidence for the pathway: by sequence model
Step 4 of 5: Phosphopantetheine adenylyltransferase, gene coaD (Sbal195_4471), UniProt A9KWX0, EC 2.7.7.3
  (R)-4'-phosphopantetheine + ATP + H(+) = 3'-dephospho-CoA + diphosphate [RHEA:19801]
  Cofactors: Mg(2+)
  Location: Cytoplasm
  Evidence for the pathway: by sequence model

Pathway: coenzyme A biosynthesis (cofactor biosynthesis) in Shewanella baltica (strain OS195).
